MNXR99764: Alpha-(1,3)-fucosyltransferase

Reaction: GDP + (Gal)4 (Glc)1 (GlcNAc)3 (LFuc)1 (Cer)1 = GDP-L-fucose + NLc8Cer
Not balanced or not checked.
Compounds:
- GDP (MNXM1103285; chebi:58189), C10H12N5O11P2, charge -3, SMILES NC1=NC2=C(N=CN2[C@@H]2O[C@H](COP(=O)([O-])OP(=O)([O-])[O-])[C@@H](O)[C@H]2O)C(=O)N1
- (Gal)4 (Glc)1 (GlcNAc)3 (LFuc)1 (Cer)1 (MNXM163983; biggM:fucgalacglc13galacglcgal14acglcgalgluside_cho)
- GDP-L-fucose (MNXM1364175; chebi:17009), C16H25N5O15P2, charge 0, SMILES C[C@@H]1OC(OP(=O)(O)OP(=O)(O)OC[C@H]2O[C@@H](N3C=NC4=C3N=C(N)NC4=O)[C@H](O)[C@@H]2O)[C@@H](O)[C@H](O)[C@@H]1O
- NLc8Cer (MNXM730990; biggM:galacglc13galacglcgal14acglcgalgluside_cho)

The same reaction in each source database:
- BiGG FUT99g_cho (Alpha-(1,3)-fucosyltransferase): GDP C10H12N5O11P2 + H+ + (Gal)4 (Glc)1 (GlcNAc)3 (LFuc)1 (Cer)1 = GDP-L-fucose + NLc8Cer
